glycerol-3-phosphate dehydrogenase (NAD(P)+)
KEGG ortholog K00057
Symbol: gpsA
EC: 1.1.1.94

[Reactions catalysed]
* sn-Glycerol 3-phosphate + NAD+ <=> Glycerone phosphate + NADH + H+ (R00842)
* sn-Glycerol 3-phosphate + NADP+ <=> Glycerone phosphate + NADPH + H+ (R00844)

[Pathways]
* Glycerophospholipid metabolism (map00564)
* Metabolic pathways (map01100)
* Biosynthesis of secondary metabolites (map01110)

[Functional classification]
* Enzymes > 1. Oxidoreductases > 1.1  Acting on the CH-OH group of donors > 1.1.1  With NAD+ or NADP+ as acceptor > 1.1.1.94  glycerol-3-phosphate dehydrogenase [NAD(P)+]

[Genes in model organisms]
* Escherichia coli K-12 MG1655: gpsA
* Bacillus subtilis subsp. subtilis 168: gpsA
* Mycobacterium tuberculosis H37Rv: gpdA1, gpdA2
* Pseudomonas aeruginosa PAO1: gpsA
* Synechocystis sp. PCC 6803: gpsA

[Cross-references]
* COG: COG0240

[References]
* Sakasegawa S et al. Structural and functional analysis of the gpsA gene product of Archaeoglobus fulgidus: a glycerol-3-phosphate dehydrogenase with an unusual NADP+ preference. Protein Sci 13:3161-71 (2004) doi:10.1110/ps.04980304
* Morbidoni HR et al. Synthesis of sn-glycerol 3-phosphate, a key precursor of membrane lipids, in Bacillus subtilis. J Bacteriol 177:5899-905 (1995) PMID:7592341
